glucan endo-1,3-beta-D-glucosidase (EC 3.2.1.39): catalytic mechanism

Two plant beta-glucan endohydrolases with distinct substrate specificities, thought to have evolved from the same higher enzyme, which both hydrolyse 1,3-beta-D-glucosidic linkages in 1,3-beta-D-glucans. Chain A is the isoenzyme GII, (1->3)-beta-glucanase with EC:3.2.1.39 and chain B is the isoenzyme EII (1->3, 1->4)- beta glucanase with EC:3.2.1.73. Isoenzyme GII can hydrolyse beta-glucans of fungal cell walls and may therefore contribute to plant defence strategies, whereas isoenzyme GII function in plant cell wall hydrolysis during mobilisation of the endosperm or in germinating grain during the growth of vegetative tissue. Both glucanases have essentially identical alpha/beta barrel folds, with a recognisable cleft where the active site is located in the same position with identical catalytic residues, however beyond the conserved patch that surrounds the catalytic amino acid residues, there are different amino acid substitutions along the substrate-binding cleft leading to different substrate specificities. This protein is a member of glycoside hydrolase family 17.
Reference protein: Glucan endo-1,3-beta-glucosidase GII,  (P15737) of Hordeum vulgare (Barley)
Reaction: water (CHEBI:15377) + D-glucopyranosyl-(1->3)-D-mannopyranose (CHEBI:52997) => D-glucopyranose (CHEBI:4167) + D-mannopyranose (CHEBI:4208)

Catalytic residues:
- Glu259 (Glu231 in PDB 1ghs chain A, CATH 3.20.20.80): covalently attached, electrostatic stabiliser, nucleofuge, nucleophile
- Glu307 (Glu279 in PDB 1ghs chain A, CATH 3.20.20.80): activator, modifies pKa
- Lys310 (Lys282 in PDB 1ghs chain A, CATH 3.20.20.80): activator, modifies pKa
- Glu316 (Glu288 in PDB 1ghs chain A, CATH 3.20.20.80): activator, increase nucleophilicity, proton acceptor, proton donor

Mechanism proposal 1 (rating 2 of 3): Hydrolysis of the glycosidic bond takes place via general acid catalysis leading to retention of configuration. The general acid protonated Glu288 protonates the glycosidic oxygen aided by Lys282 and Glu279, followed by nucleophilic attack by Glu231, on the oxy-carbonium ion intermediate. This is then broken down via deprotonation of a water by Glu288, a second nucleophilic attack of the deprotonated water molecule and regeneration of Glu231 results.
Step 1. Glu288 protonates the glycosidic oxygen. Glu279 and Lys282 activate Glu288. The oxy-carbonium ion is stabilized by Glu231.
Step 2. The glycosidic bond is cleaved.
Step 3. Glu231 performs a nucleophilic attack on the oxy-carbonium ion forming an enzyme-substrate intermediate.
Step 4. Glu288 now acts as a base activating a water molecule which hydrolyses the intermediate and regenerates the active site.
Chemical components: bimolecular nucleophilic addition, intermediate terminated, overall product formed, bimolecular nucleophilic substitution, native state of enzyme regenerated, hydrolysis, heterolysis, overall reactant used, intermediate formation, proton transfer
References: Molecular evolution of plant beta-glucan endohydrolases (PMID:7757111); Three-dimensional structures of two plant beta-glucan endohydrolases with distinct substrate specificities. (PMID:8146192)
